Type: protein
Organism: Homo sapiens

Targets:
- [this protein] up-regulates the activity of CLIP1 by binding. PMID 15631994
- [this protein] up-regulates the activity of CLIP2 by binding. PMID 15631994
- [this protein] up-regulates the activity of MAPRE1 by binding. PMID 15631994

Regulator: CLASP1
Identifier: Q7Z460
Protein name: CLIP-associating protein 1